Melatonin (part 5 of 5)
Rattus norvegicus, Comparative Toxicogenomics Database, MeSH D008550

- Melatonin inhibits the reaction [decabromobiphenyl ether results in decreased memory] (PMID 39788477)
- Melatonin inhibits the reaction [Streptozocin results in decreased memory], in Brain (PMID 31833155)
- Melatonin metabolite inhibits the reaction [Streptozocin results in decreased memory], in Brain (PMID 31833155)
- Melatonin inhibits the reaction [Galactose results in increased microglial cell proliferation], in Hippocampus, Microglia (PMID 34673010)
- Melatonin inhibits the reaction [Carbon Tetrachloride results in increased mitochondrial DNA replication], in Liver (PMID 26882442)
- Melatonin inhibits the reaction [Doxorubicin results in decreased mitochondrial DNA replication], in Heart, Myoblasts, Cell Line, Mitochondria (PMID 35093381)
- Melatonin inhibits the reaction [Doxorubicin results in decreased mitochondrial DNA replication], in Heart (PMID 35093381)
- Verteporfin inhibits the reaction [Melatonin inhibits the reaction [Doxorubicin results in decreased mitochondrial DNA replication]], in Heart (PMID 35093381)
- Melatonin inhibits the reaction [Doxorubicin results in decreased mitochondrion organization], in Myocytes, Cardiac, Mitochondria (PMID 35093381)
- Verteporfin inhibits the reaction [Melatonin inhibits the reaction [Doxorubicin results in decreased mitochondrion organization]], in Myocytes, Cardiac, Mitochondria (PMID 35093381)
- Melatonin inhibits the reaction [[Monocrotaline affects mucopolysaccharide metabolic process] which results in increased abundance of Hyaluronic Acid], in Serum (PMID 37350538)
- [Melatonin co-treated with Zinc Sulfate] inhibits the reaction [Aluminum Chloride results in increased multicellular organism aging], in Body Regions (PMID 35526705)
- [Melatonin co-treated with Zinc Sulfate] inhibits the reaction [[Aluminum Chloride results in increased multicellular organism aging] which results in increased positive regulation of chronic inflammatory response], in Body Regions (PMID 35526705)
- Melatonin inhibits the reaction [Doxorubicin results in increased negative regulation of ATP biosynthetic process], in Myoblasts, Cardiac, Cell Line (PMID 29966675)
- Melatonin inhibits the reaction [Doxorubicin results in increased negative regulation of cardiac muscle contraction], in Heart (PMID 29966675)
- Melatonin inhibits the reaction [sodium arsenite affects negative regulation of catalase activity], in Kidney (PMID 16931443)
- Melatonin inhibits the reaction [sodium arsenite affects negative regulation of catalase activity], in Liver (PMID 16931443)
- Melatonin inhibits the reaction [Doxorubicin results in increased negative regulation of cell population proliferation], in Myoblasts, Cardiac, Cell Line (PMID 29966675)
- Melatonin inhibits the reaction [Dronabinol results in increased negative regulation of flagellated sperm motility], in Spermatogonia (PMID 29454037)
- Melatonin inhibits the reaction [Capecitabine results in increased negative regulation of glutathione peroxidase activity], in Liver, Kidney (PMID 38179616)
- Melatonin inhibits the reaction [Aluminum Chloride results in increased negative regulation of superoxide dismutase activity], in Liver (PMID 35526705)
- Melatonin inhibits the reaction [Aluminum Chloride results in increased negative regulation of superoxide dismutase activity], in Kidney (PMID 35526705)
- Melatonin inhibits the reaction [Aluminum Chloride results in increased negative regulation of superoxide dismutase activity], in Brain (PMID 35526705)
- Melatonin inhibits the reaction [sodium arsenite affects negative regulation of superoxide dismutase activity], in Liver (PMID 16931443)
- Melatonin inhibits the reaction [sodium arsenite affects negative regulation of superoxide dismutase activity], in Kidney (PMID 16931443)
- Melatonin promotes the reaction [Zinc Sulfate inhibits the reaction [Aluminum Chloride results in increased negative regulation of superoxide dismutase activity]], in Liver (PMID 35526705)
- Melatonin promotes the reaction [Zinc Sulfate inhibits the reaction [Aluminum Chloride results in increased negative regulation of superoxide dismutase activity]], in Kidney (PMID 35526705)
- Melatonin promotes the reaction [Zinc Sulfate inhibits the reaction [Aluminum Chloride results in increased negative regulation of superoxide dismutase activity]], in Brain (PMID 35526705)
- Zinc Sulfate promotes the reaction [Melatonin inhibits the reaction [Aluminum Chloride results in increased negative regulation of superoxide dismutase activity]], in Liver (PMID 35526705)
- Zinc Sulfate promotes the reaction [Melatonin inhibits the reaction [Aluminum Chloride results in increased negative regulation of superoxide dismutase activity]], in Kidney (PMID 35526705)
- Zinc Sulfate promotes the reaction [Melatonin inhibits the reaction [Aluminum Chloride results in increased negative regulation of superoxide dismutase activity]], in Brain (PMID 35526705)
- Melatonin inhibits the reaction [Diazinon results in decreased neuron projection development], in Hippocampus, Neurons, Cells, Cultured (PMID 24561003)
- Melatonin inhibits the reaction [diazoxon results in decreased neuron projection development], in Hippocampus, Neurons, Cells, Cultured (PMID 24561003)
- Melatonin inhibits the reaction [Aluminum Chloride results in increased neurotransmitter metabolic process], in Brain (PMID 35526705)
- Melatonin inhibits the reaction [[Aluminum Chloride results in increased neurotransmitter metabolic process] which results in decreased abundance of Dopamine], in Brain (PMID 35526705)
- Melatonin inhibits the reaction [[Aluminum Chloride results in increased neurotransmitter metabolic process] which results in decreased abundance of Norepinephrine], in Brain (PMID 35526705)
- Melatonin inhibits the reaction [[Aluminum Chloride results in increased neurotransmitter metabolic process] which results in decreased abundance of Serotonin], in Brain (PMID 35526705)
- Melatonin promotes the reaction [Zinc Sulfate inhibits the reaction [Aluminum Chloride results in increased neurotransmitter metabolic process]], in Brain (PMID 35526705)
- Melatonin promotes the reaction [Zinc Sulfate inhibits the reaction [[Aluminum Chloride results in increased neurotransmitter metabolic process] which results in decreased abundance of Dopamine]], in Brain (PMID 35526705)
- Melatonin promotes the reaction [Zinc Sulfate inhibits the reaction [[Aluminum Chloride results in increased neurotransmitter metabolic process] which results in decreased abundance of Norepinephrine]], in Brain (PMID 35526705)
- Zinc Sulfate promotes the reaction [Melatonin inhibits the reaction [Aluminum Chloride results in increased neurotransmitter metabolic process]], in Brain (PMID 35526705)
- Zinc Sulfate promotes the reaction [Melatonin inhibits the reaction [[Aluminum Chloride results in increased neurotransmitter metabolic process] which results in decreased abundance of Dopamine]], in Brain (PMID 35526705)
- Zinc Sulfate promotes the reaction [Melatonin inhibits the reaction [[Aluminum Chloride results in increased neurotransmitter metabolic process] which results in decreased abundance of Norepinephrine]], in Brain (PMID 35526705)
- Melatonin inhibits the reaction [Cyclophosphamide results in decreased ovarian follicle development], in Ovarian Follicle (PMID 36154502)
- Melatonin inhibits the reaction [Methotrexate results in increased peptidyl-arginine methylation, to asymmetrical-dimethyl arginine], in Liver (PMID 36890697)
- Melatonin inhibits the reaction [Cisplatin results in increased positive regulation of apoptotic process], in Kidney (PMID 36006825)
- Melatonin inhibits the reaction [Methamphetamine results in increased positive regulation of apoptotic process], in Brain, Microvessels, Endothelial Cells, Cells, Cultured (PMID 28223141)
- Melatonin inhibits the reaction [sodium arsenite results in increased positive regulation of apoptotic process], in Testis, Germ Cells (PMID 24318767)
- Melatonin inhibits the reaction [Methamphetamine results in increased positive regulation of ATF6-mediated unfolded protein response], in Neuroglia, Cell Line, Tumor (PMID 28070110)
- Melatonin inhibits the reaction [Methamphetamine results in increased positive regulation of cell death], in Neuroglia, Cell Line, Tumor (PMID 28070110)
- Melatonin inhibits the reaction [Cisplatin results in decreased positive regulation of cell population proliferation], in Kidney (PMID 36006825)
- Melatonin inhibits the reaction [Methamphetamine results in increased positive regulation of cysteine-type endopeptidase activity involved in execution phase of apoptosis], in Brain, Microvessels, Endothelial Cells, Cells, Cultured (PMID 28223141)
- Melatonin results in increased positive regulation of flagellated sperm motility, in Spermatogonia (PMID 29454037)
- Melatonin inhibits the reaction [sodium arsenite results in decreased positive regulation of glutathione peroxidase activity], in Testis (PMID 24318767)
- Melatonin inhibits the reaction [decabromobiphenyl ether results in increased positive regulation of hippocampal neuron apoptotic process], in Brain, Hippocampus, Neurons (PMID 36566971)
- Melatonin inhibits the reaction [Methamphetamine results in increased positive regulation of IRE1-mediated unfolded protein response], in Neuroglia, Cell Line, Tumor (PMID 28070110)
- Melatonin inhibits the reaction [Capecitabine results in increased positive regulation of lipid catabolic process], in Liver, Kidney (PMID 38179616)
- Melatonin inhibits the reaction [sodium arsenite results in decreased positive regulation of male germ cell proliferation], in Testis, Germ Cells (PMID 24318767)
- Melatonin inhibits the reaction [decabromobiphenyl ether results in increased positive regulation of microglial cell activation], in Brain, Hippocampus (PMID 36566971)
- Melatonin inhibits the reaction [Doxorubicin results in increased positive regulation of mitochondrial fission], in Myoblasts, Cardiac, Cell Line (PMID 29966675)
- Melatonin inhibits the reaction [Capecitabine results in increased positive regulation of nitric oxide biosynthetic process], in Liver, Kidney (PMID 38179616)
- Melatonin inhibits the reaction [Methamphetamine results in increased positive regulation of PERK-mediated unfolded protein response], in Neuroglia, Cell Line, Tumor (PMID 28070110)
- Melatonin inhibits the reaction [Capecitabine results in increased positive regulation of peroxidase activity], in Liver, Kidney (PMID 38179616)
- Melatonin inhibits the reaction [Ketorolac Tromethamine results in increased positive regulation of reactive oxygen species biosynthetic process], in Stomach (PMID 37348669)
- Melatonin inhibits the reaction [Methamphetamine results in increased positive regulation of reactive oxygen species biosynthetic process], in Brain, Microvessels, Endothelial Cells, Cells, Cultured (PMID 28223141)
- Melatonin inhibits the reaction [[Methamphetamine results in increased positive regulation of reactive oxygen species biosynthetic process] which results in increased abundance of Reactive Nitrogen Species], in Brain, Microvessels, Endothelial Cells, Cells, Cultured (PMID 28223141)
- Melatonin inhibits the reaction [Cisplatin results in increased positive regulation of sequestering of triglyceride], in Kidney (PMID 36006825)
- Melatonin inhibits the reaction [sodium arsenite results in decreased positive regulation of superoxide dismutase activity], in Testis (PMID 24318767)
- luzindole inhibits the reaction [Melatonin inhibits the reaction [Methamphetamine results in decreased positive regulation of xenobiotic detoxification by transmembrane export across the plasma membrane]], in Brain, Microvessels, Endothelial Cells, Cells, Cultured (PMID 28223141)
- Melatonin inhibits the reaction [Methamphetamine results in decreased positive regulation of xenobiotic detoxification by transmembrane export across the plasma membrane], in Brain, Microvessels, Endothelial Cells, Cells, Cultured (PMID 28223141)
- Verapamil inhibits the reaction [Melatonin inhibits the reaction [Methamphetamine results in decreased positive regulation of xenobiotic detoxification by transmembrane export across the plasma membrane]], in Brain, Microvessels, Endothelial Cells, Cells, Cultured (PMID 28223141)
- Melatonin inhibits the reaction [[Cyclophosphamide affects progesterone metabolic process] which results in decreased abundance of Progesterone], in Serum (PMID 36154502)
- Melatonin inhibits the reaction [tetrachlorobenzoquinone results in increased protein transport into membrane raft], in PC12 Cells (PMID 27413111)
- Melatonin inhibits the reaction [[Dietary Fats co-treated with Ethanol] results in increased reactive nitrogen species metabolic process], in Hippocampus (PMID 30372842)
- Melatonin inhibits the reaction [[[Dietary Fats co-treated with Ethanol] results in increased reactive nitrogen species metabolic process] which results in increased abundance of Nitrites], in Hippocampus (PMID 30372842)
- Melatonin inhibits the reaction [Dietary Fats results in increased reactive nitrogen species metabolic process], in Hippocampus (PMID 30372842)
- Melatonin inhibits the reaction [[Dietary Fats results in increased reactive nitrogen species metabolic process] which results in increased abundance of Nitrites], in Hippocampus (PMID 30372842)
- Melatonin inhibits the reaction [Ethanol results in increased reactive nitrogen species metabolic process], in Hippocampus (PMID 30372842)
- Melatonin inhibits the reaction [[Ethanol results in increased reactive nitrogen species metabolic process] which results in increased abundance of Nitrites], in Hippocampus (PMID 30372842)
- Melatonin inhibits the reaction [[Doxorubicin affects reactive oxygen species metabolic process] which results in increased abundance of Reactive Oxygen Species], in Heart, Myoblasts, Cell Line (PMID 35093381)
- Melatonin inhibits the reaction [[Galactose affects reactive oxygen species metabolic process] which results in increased abundance of Reactive Oxygen Species], in Hippocampus (PMID 34673010)
- YAP1 protein affects the reaction [Melatonin inhibits the reaction [[Doxorubicin affects reactive oxygen species metabolic process] which results in increased abundance of Reactive Oxygen Species]], in Heart, Myoblasts, Cell Line (PMID 35093381)
- bicuculline methiodide inhibits the reaction [Melatonin results in decreased regulation of blood pressure], in Cardiovascular System (PMID 19018803)
- Melatonin inhibits the reaction [[sodium arsenite results in increased abundance of Arsenic] which affects regulation of blood pressure], in Tail (PMID 35598369)
- Melatonin results in decreased regulation of blood pressure, in Cardiovascular System (PMID 17321519, 19018803, 19633453)
- Melatonin inhibits the reaction [Doxorubicin affects regulation of cell size], in Myocytes, Cardiac (PMID 35093381)
- Verteporfin inhibits the reaction [Melatonin inhibits the reaction [Doxorubicin affects regulation of cell size]], in Myocytes, Cardiac (PMID 35093381)
- Melatonin affects regulation of membrane potential, in Pituitary Gland, Cells, Cultured (PMID 1322288)
- Pertussis Toxin affects the reaction [Melatonin affects regulation of membrane potential], in Pituitary Gland, Cells, Cultured (PMID 1322288)
- Melatonin affects regulation of mitochondrial membrane potential, in Pituitary Gland (PMID 16499559)
- Melatonin inhibits the reaction [Doxorubicin affects regulation of mitochondrial membrane potential], in Heart, Myoblasts, Cell Line (PMID 35093381)
- Melatonin inhibits the reaction [Indomethacin affects regulation of mitochondrial membrane potential], in Gastric Mucosa (PMID 19220725)
- Melatonin inhibits the reaction [[Phenytoin co-treated with Phenobarbital] affects regulation of mitochondrial membrane potential], in Hepatocytes (PMID 24493665)
- YAP1 protein affects the reaction [Melatonin inhibits the reaction [Doxorubicin affects regulation of mitochondrial membrane potential]], in Heart, Myoblasts, Cell Line (PMID 35093381)
- Melatonin inhibits the reaction [Triiodothyronine, Reverse results in increased regulation of organ growth], in Heart (PMID 17198541)
- Melatonin inhibits the reaction [[Tenofovir affects renal phosphate excretion] which results in decreased abundance of Phosphates], in Serum (PMID 33146023)
- Melatonin inhibits the reaction [[Tenofovir affects renal phosphate excretion] which results in increased abundance of Phosphates], in Urine (PMID 33146023)
- Melatonin inhibits the reaction [[Tenofovir affects renal potassium excretion] which results in decreased abundance of Potassium], in Serum (PMID 33146023)
- Melatonin inhibits the reaction [[Tenofovir affects renal potassium excretion] which results in increased abundance of Potassium], in Urine (PMID 33146023)
- Melatonin inhibits the reaction [[Tenofovir affects renal tubular secretion] which results in decreased abundance of Phosphates], in Serum (PMID 33146023)
- Melatonin inhibits the reaction [[Tenofovir affects renal tubular secretion] which results in decreased abundance of Potassium], in Serum (PMID 33146023)
- Melatonin inhibits the reaction [[Tenofovir affects renal tubular secretion] which results in increased abundance of Bicarbonates], in Urine (PMID 33146023)
- Melatonin inhibits the reaction [[Tenofovir affects renal tubular secretion] which results in increased abundance of Phosphates], in Urine (PMID 33146023)
- Melatonin inhibits the reaction [[Tenofovir affects renal tubular secretion] which results in increased abundance of Potassium], in Urine (PMID 33146023)
- Melatonin inhibits the reaction [[Tenofovir affects renal tubular secretion] which results in increased abundance of Uric Acid], in Urine (PMID 33146023)
- Melatonin inhibits the reaction [[Tenofovir affects renal urate salt excretion] which results in increased abundance of Uric Acid], in Urine (PMID 33146023)
- Melatonin inhibits the reaction [Aluminum Chloride affects response to environmental enrichment] (PMID 33130240)
- [Zinc Sulfate results in increased response to hormone] which results in increased susceptibility to Melatonin, in Liver (PMID 35526705)
- [Zinc Sulfate results in increased response to hormone] which results in increased susceptibility to Melatonin, in Kidney (PMID 35526705)
- [Zinc Sulfate results in increased response to hormone] which results in increased susceptibility to Melatonin, in Brain (PMID 35526705)
- Melatonin results in increased response to inorganic substance, in Liver (PMID 35526705)
- Melatonin results in increased response to inorganic substance, in Kidney (PMID 35526705)
- Melatonin results in increased response to inorganic substance, in Brain (PMID 35526705)
- [Melatonin results in increased response to inorganic substance] which results in increased susceptibility to Zinc Sulfate, in Liver (PMID 35526705)
- [Melatonin results in increased response to inorganic substance] which results in increased susceptibility to Zinc Sulfate, in Kidney (PMID 35526705)
- [Melatonin results in increased response to inorganic substance] which results in increased susceptibility to Zinc Sulfate, in Brain (PMID 35526705)
- Melatonin inhibits the reaction [Tenofovir affects response to nitrosative stress] (PMID 33146023)
- Melatonin inhibits the reaction [[Tenofovir affects response to nitrosative stress] which results in increased abundance of 3-nitrotyrosine], in Kidney Cortex (PMID 33146023)
- Melatonin inhibits the reaction [[Tenofovir affects response to nitrosative stress] which results in increased abundance of 3-nitrotyrosine], in Kidney Medulla (PMID 33146023)
- Melatonin inhibits the reaction [[Tenofovir affects response to nitrosative stress] which results in increased abundance of Cysteine analog], in Kidney Medulla (PMID 33146023)
- Melatonin inhibits the reaction [[Tenofovir affects response to nitrosative stress] which results in increased abundance of Cysteine analog], in Kidney Cortex (PMID 33146023)
- Melatonin inhibits the reaction [aluminum lactate results in increased response to oxidative stress], in Cerebellum (PMID 16098089)
- Melatonin inhibits the reaction [aluminum lactate results in increased response to oxidative stress], in Cerebral Cortex (PMID 16098089)
- Melatonin inhibits the reaction [[Calcimycin co-treated with Rotenone] results in increased response to oxidative stress], in PC12 Cells (PMID 16115015)
- Melatonin inhibits the reaction [Chlorodiphenyl (54% Chlorine) results in increased response to oxidative stress], in Cerebellum (PMID 19389042)
- Melatonin inhibits the reaction [Chlorodiphenyl (54% Chlorine) results in increased response to oxidative stress], in Cerebral Cortex (PMID 19389042)
- Melatonin inhibits the reaction [Chlorodiphenyl (54% Chlorine) results in increased response to oxidative stress], in Hippocampus (PMID 19389042)
- Melatonin inhibits the reaction [Indomethacin results in increased response to oxidative stress], in Gastric Mucosa (PMID 19220725)
- Melatonin inhibits the reaction [Kainic Acid results in increased response to oxidative stress], in Cerebral Cortex (PMID 9928847)
- Melatonin inhibits the reaction [Kainic Acid results in increased response to oxidative stress], in Hippocampus (PMID 12562500)
- Melatonin inhibits the reaction [ochratoxin A results in increased response to oxidative stress], in Liver (PMID 11701387)
- Melatonin inhibits the reaction [ochratoxin A results in increased response to oxidative stress], in Kidney (PMID 11701387)
- Melatonin inhibits the reaction [Oxygen results in increased response to oxidative stress], in Lung (PMID 15147832)
- Melatonin inhibits the reaction [sodium arsenite affects response to oxidative stress], in Brain (PMID 20633106)
- Melatonin inhibits the reaction [sodium arsenite affects response to oxidative stress], in Liver (PMID 16931443)
- Melatonin inhibits the reaction [sodium arsenite affects response to oxidative stress], in Kidney (PMID 16931443)
- Melatonin inhibits the reaction [Streptozocin results in increased response to oxidative stress], in Blood (PMID 11589752)
- Melatonin inhibits the reaction [Thioacetamide results in increased response to oxidative stress], in Liver (PMID 16098091)
- Melatonin inhibits the reaction [Triiodothyronine, Reverse results in increased response to oxidative stress], in Heart (PMID 17198541)
- Melatonin results in decreased response to oxidative stress, in Pancreas (PMID 16499554)
- Melatonin results in decreased response to oxidative stress, in Liver (PMID 15453635)
- Melatonin results in decreased response to oxidative stress, in Hair Follicle (PMID 19799039)
- Melatonin results in decreased response to sodium arsenite, in Kidney (PMID 16931443)
- Melatonin results in decreased response to sodium arsenite, in Liver (PMID 16931443)
- Melatonin inhibits the reaction [Ketorolac Tromethamine results in increased serotonin catabolic process], in Stomach (PMID 37348669)
- Melatonin inhibits the reaction [Galactose results in decreased short-term memory] (PMID 34673010)
- Melatonin inhibits the reaction [Streptozocin results in decreased superoxide dismutase activity], in Brain (PMID 31833155)
- Melatonin metabolite inhibits the reaction [Streptozocin results in decreased superoxide dismutase activity], in Brain (PMID 31833155)
- Melatonin inhibits the reaction [[sodium arsenite results in increased abundance of Arsenic] which results in decreased superoxide metabolic process], in Liver (PMID 38229313)
- Melatonin inhibits the reaction [sodium arsenite results in decreased telomere maintenance via telomere lengthening], in Muscle, Skeletal (PMID 37624196)
- Melatonin inhibits the reaction [[Dietary Fats co-treated with Ethanol] results in decreased triglyceride homeostasis], in Serum (PMID 30372842)
- Melatonin inhibits the reaction [[[Dietary Fats co-treated with Ethanol] results in decreased triglyceride homeostasis] which results in increased abundance of Triglycerides], in Serum (PMID 30372842)
- [Folic Acid co-treated with Melatonin] inhibits the reaction [[Carbon Tetrachloride affects triglyceride metabolic process] which results in increased abundance of Triglycerides], in Plasma (PMID 23374533)
- [Folic Acid co-treated with Melatonin] inhibits the reaction [[Carbon Tetrachloride affects urea metabolic process] which results in increased abundance of Urea], in Plasma (PMID 23374533)
- Melatonin inhibits the reaction [Aluminum Chloride results in increased urea metabolic process], in Serum (PMID 35526705)
- Melatonin inhibits the reaction [[Aluminum Chloride results in increased urea metabolic process] which results in increased abundance of Urea], in Serum (PMID 35526705)
- Melatonin inhibits the reaction [Phenylephrine results in increased vasoconstriction], in Femoral Artery (PMID 17321519)
- Melatonin inhibits the reaction [[sodium arsenite results in increased abundance of Arsenic] promotes the reaction [Phenylephrine results in increased vasoconstriction]], in Aorta (PMID 35598369)
- Melatonin inhibits the reaction [[sodium arsenite results in increased abundance of Arsenic] promotes the reaction [Potassium Chloride results in increased vasoconstriction]], in Aorta (PMID 35598369)
- Melatonin inhibits the reaction [[sodium arsenite results in increased abundance of Arsenic] inhibits the reaction [Acetylcholine results in increased vasodilation]], in Aorta (PMID 35598369)
- Melatonin inhibits the reaction [decabromobiphenyl ether results in decreased visual learning] (PMID 39788477)
